Pathway figure: Electronegatively substituted adamantyl units accelerate chemiexcitation of 1,2-dioxetane luminophores while preserving chemical stability
Paper: Electronegatively substituted adamantyl units accelerate chemiexcitation of 1,2-dioxetane luminophores while preserving chemical stability. Thomas Leirikh, et al. Chem Sci. 2026 May 13;17(26). PMC13191368, F1
Candidate Homo sapiens genes, from OCR of the figure and alias matching: AN, MAX, CR2

Caption: (A) General chemiexcitation pathway of 1,2-dioxetanes. (B) Activation and chemiexcitation pathway of 1,2-dioxetanes with ortho acrylate substituent. (C) Development path of chemiluminescent probes with flash-mode of chemiexcitation. (D) This work: 1,2-dioxetanes bearing electron-withdrawing groups on the adamantyl scaffold accelerate the chemiexcitation and retain the chemical stability. Flash-mode vs. glow-mode of chemiexcitation – schematic representation
